Regulon: Fur regulon
Species: Pseudoalteromonas haloplanktis TAC125
Database: RegPrecise 3
Biological process: Iron homeostasis
Effector: Iron ion, (Fe2+)
Regulator family: FUR
Regulator locus tag: PSHAa1641
Regulog: Fur - Alteromonadales
Regulator type: Transcription factor
Regulation mode: repressor (activator)
Size: 23 genes in 15 operons
Method: comparative genomics reconstruction; positions are relative to the first gene's start codon

Regulated operons:
- fhuE. Site: AATTGCAAATCAATATCATTT at -65 (score 5.6). Genes: fhuE (PSHAa0695): TonB-dependent siderophore receptor.
- fecA. Site: GAATAACATTGATTCTCATTC at -78 (score 4.7). Genes: fecA (PSHAa2478): TonB-dependent receptor; Outer membrane receptor for ferrienterochelin and colicins.
- COG4774. Sites: TAACGATAACCATTATCATTC at -55 (score 5.2); AAATACGAATACTTACCATTA at -22 (score 4.8). Genes: COG4774 (PSHAb0512): Outer membrane receptor for monomeric catechols, TonB-dependent.
- Patl_2402. Site: TATTGTTAATAGTTATCATTA at -49 (score 5.2). Genes: Patl_2402 (PSHAb0286): Ferric aerobactin receptor.
- pepSY. Site: AATTGAAAACTGCTCTCATTA at -149 (score 5.1). Genes: pepSY (PSHAb0287): Uncharacterized iron-regulated membrane protein; Iron-uptake factor PiuB.
- PF11449. Site: AAATGATATTGATTATCATTT at -67 (score 6.2). Genes: PF11449 (PSHAa1629): Predicted manganese transporter, 11 TMS.
- fumC. Site: TAATGATAACTATTATCAAAT at -147 (score 5.6). Genes: fumC (PSHAa0048): Fumarate hydratase class II (EC 4.2.1.2).
- pepSY. Site: AATTGATAATTGTTATCATGC at -52 (score 5.1). Genes: pepSY (PSHAa2961): putative iron-regulated membrane protein.
- fbpA-fbpB-fbpC-yfeK. Site: TATTGATAATAGTTATTATTC at -32 (score 5.3). Genes: fbpA (PSHAa2663): Ferric iron ABC transporter, iron-binding protein; fbpB (PSHAa2662): Ferric iron ABC transporter, permease protein; fbpC (PSHAa2661): Ferric iron ABC transporter, ATP-binding protein; yfeK (PSHAa2660): Predicted iron-dependent peroxidase, Dyp-type family.
- Patl_1142. Site: AAATGAGAGTGGTTAGCATTC at -56 (score 4.9). Genes: Patl_1142 (PSHAb0279): TonB-dependent siderophore receptor.
- CPS_4959. Site: AAATGATACTGGTTTTCATTA at -62 (score 5.5). Genes: CPS_4959 (PSHAa0108): Ferrichrome-iron receptor.
- PSHAa0951. Sites: AAATAATAATAATTATTAATA at -37 (score 5.6); TAATAATAATTATTAATAATA at -34 (score 4.8). Genes: PSHAa0951: diguanylate cyclase/phosphodiesterase (GGDEF & EAL domains) with PAS/PAC sensor(s).
- CPS_1855-CPS_1856-ATW7_15889. Site: TAATACAAATCATTATCATGT at -49 (score 5). Genes: CPS_1855 (PSHAa2970): conserved protein of unknown function; putative membrane-associated protein; CPS_1856 (PSHAa2971): putative exported protein; ATW7_15889 (PSHAa2972): Uncharacterized metal-binding protein.
- irgA. Site: AAATGCTAATCATTATCAATT at -47 (score 5.9). Genes: irgA (PSHAb0251): TonB-dependent receptor; Outer membrane receptor for ferrienterochelin and colicins.
- PSHAa1611-fbpA-fbpB-fbpC. Site: ATATGATAATACCTATCATTT at -45 (score 5.1). Genes: PSHAa1611: putative orphan protein; fbpA (PSHAa1612): Ferric iron ABC transporter, iron-binding protein; fbpB (PSHAa1613): Ferric iron ABC transporter, permease protein; fbpC (PSHAa1614): Ferric iron ABC transporter, ATP-binding protein.
